An enzyme

This enzyme is Transferred to 1.14.19.66.
EC 1.14.21.3
Class: Oxidoreductases > Acting on paired donors, with incorporation or reduction of molecular oxygen > With NADH or NADPH as one donor, and the other dehydrogenated

Comment
- Transferred entry: berbamunine synthase. Now EC 1.14.19.66, berbamunine synthase

History
- EC 1.14.21.3 created 2002, deleted 2018
